Caption: Receptor tyrosine kinase (RTK) signaling in schistosome gonads. (A) Following activation by their respective ligands, schistosome RTKs (EGF-R, IR, FGF-R, and VKR) expressed in gonads can induce protein synthesis, cell growth and proliferation by activating the PI3K/Akt/S6K and Erk MAPK pathways. VKR activation was shown to also activate the Jnk MAPK pathway, potentially involved in oocyte migration. (B) Morphology of the reproductive organs of S. mansoni females is affected by dsSmvkr RNA interference. Worms were treated with control irrelevant (A) or dsSmvkr (B) dsRNAs (as described in ). Whole-mount preparations were stained with carmine red and examined by confocal laser scanning microscopy. In control worms (a), we observe immature oocytes (io) within the smaller, anterior part of the ovary and big and mature oocytes (mo) in the posterior part. The ootype (ot) contains a viable egg formed by one oocyte and vitelline cells. Treatment with dsSmvkr (b) induced a strong disorganization and size reduction of the ovary, as well as the abortion of egg formation. Scale bar: 20 μm.
Paper: Receptor tyrosine kinases and schistosome reproduction: new targets for chemotherapy. Marion Morel, et al. Front Genet. 2014;5:238. PMC4102852, F1
Pathway figure: Receptor tyrosine kinase (RTK) signaling in schistosome gonads
